# TMEM59
Organism: Homo sapiens
Identifier: Q9BXS4
Protein name: Transmembrane protein 59

Regulation collected from pathway and interaction resources:
1. FOXP3 (Forkhead box protein P3) regulates transcription of TMEM59 [HTRIdb; PMID 20554955]

Intercellular roles and location: intracellular, plasma membrane, transmembrane